Pathway figure: Wnt, Beta-catenin. and PCP signaling
Paper: Wnt signaling in liver disease: emerging trends from a bibliometric perspective. Guangyi Jiang, et al. PeerJ. 2019;7:e7073. PMC6590390, F1
Candidate Homo sapiens genes, from OCR of the figure and alias matching: CTNNB1, APC, RAC1, RHOA, JUN

Caption: Three classic signalling pathways were included: (A) Wnt-Ca2+ signalling; (B) β-catenin dependent signalling; (C) PCP signalling.
